Organism: Geobacter metallireducens (strain ATCC 53774 / DSM 7210 / GS-15)

Member: Lipoprotein signal peptidase, gene lspA (Gmet_0352), UniProt Q39YS9, EC 3.4.23.36
  Release of signal peptides from bacterial membrane prolipoproteins. Hydrolyzes -Xaa-Yaa-Zaa-|-(S,diacylglyceryl)Cys-, in which Xaa is hydrophobic (preferably Leu), and Yaa (Ala or Ser) and Zaa (Gly or Ala) have small, neutral side chains.
  Location: Cell inner membrane; Multi-pass membrane protein
  Function: This protein specifically catalyzes the removal of signal peptides from prolipoproteins.
  Evidence for the pathway: by sequence model

Pathway: lipoprotein biosynthesis (signal peptide cleavage) (protein modification) in Geobacter metallireducens (strain ATCC 53774 / DSM 7210 / GS-15).
